Organism: Bordetella pertussis (strain Tohama I / ATCC BAA-589 / NCTC 13251)

Sub-pathway: heme O from protoheme
Step 1 of 1: Protoheme IX farnesyltransferase, gene ctaB (BP3735), UniProt Q7VT22, EC 2.5.1.141
  heme b + (2E,6E)-farnesyl diphosphate + H2O = Fe(II)-heme o + diphosphate [RHEA:28070]
  Location: Cell inner membrane; Multi-pass membrane protein
  Function: Converts heme B (protoheme IX) to heme O by substitution of the vinyl group on carbon 2 of heme B porphyrin ring with a hydroxyethyl farnesyl side group.
  Evidence for the pathway: by sequence model

Pathway: heme O biosynthesis (porphyrin-containing compound metabolism) in Bordetella pertussis (strain Tohama I / ATCC BAA-589 / NCTC 13251).
